Dazap2: innate immunity interactions
Curated in InnateDB. Organism: Mus musculus.

- Map3k7 interacts with Dazap2 (physical association). anti tag coimmunoprecipitation, epithelial cell, embryonic kidney cell line, PMID 18762249
- Ror2 interacts with Dazap2 (physical association). anti tag coimmunoprecipitation, epithelial cell, embryonic kidney cell line, PMID 18762249; two hybrid, PMID 18762249